(+)-(1R,2S)-cis-3,4-Dihydroxy-3,4-dihyd (cpd04856) in ModelSEED biochemistry

formula C13H12O2, charge 0, mass 200.0; SMILES O[C@@H]1C2=C(C=C[C@@H]1O)Cc1ccccc12; InChIKey BEUONYFZDLXHIB-AAEUAGOBSA-N

Synonyms: (+)-(3S,4R)-cis-3,4-Dihydroxy-3,4-dihydrofluorene; (+)-(3S,4R)-cis-3,4-dihydroxy-3,4-dihydrofluorene

KEGG C07721; MetaCyc 3-4DH3-4DHFLUORENE

Formed in:
- 2 NADH + O2 + Fluorene => 2 NAD + (+)-(1R,2S)-cis-3,4-Dihydroxy-3,4-dihyd (rxn03723, EC 1.14.-.-, 1.14.12.12)
- NADH + O2 + H+ + Fluorene => NAD + (+)-(1R,2S)-cis-3,4-Dihydroxy-3,4-dihyd (rxn11655, EC 1.14.12.12)
Consumed in:
- (+)-(1R,2S)-cis-3,4-Dihydroxy-3,4-dihyd => 2 H+ + 3,4-Dihydroxyfluorene (rxn07611, EC 1.3.1.-)